Reaction: PMF (MNXM01) [side 1] + bile alcohol glucuronide (MNXM44288) [side 1] = PMF (MNXM01) [side 2] + bile alcohol glucuronide (MNXM44288) [side 2]
Mass and charge balanced. Transport between compartments.
Compounds:
- PMF (MNXM01; mnx:PMF), H, charge 1, SMILES [H+]
- bile alcohol glucuronide (MNXM44288; chebi:52591), C6H9O7*, charge 0, SMILES [*]OC1O[C@H](C(=O)O)[C@@H](O)[C@H](O)[C@H]1O

The same reaction in each source database:
- MetaCyc: H+ [outside] + a D-glucuronide [outside] <=> H+ [inside] + a D-glucuronide [inside]
- ModelSEED: H+ [outside] + Glucuronides [outside] = H+ [inside] + Glucuronides [inside]

Names: glucoronoside:proton symport; TRANS-RXN-98.cp

Source identifiers: MetaCyc TRANS-RXN-98, ModelSEED rxn29108
MetaNetX MNXR123997
